Disease: Calpainopathy
KEGG disease H00592
Also called: Limb-girdle muscular dystrophy 2A
Category: Nervous system disease; Musculoskeletal disease

Limb-girdle muscular dystrophy 2A (LGMDR1), also known as calpainopathy, is caused by autosomal recessive mutations in the CAPN3 gene encoding for calpain-3, a nonlysosomal calcium-dependent protease. This form of disorder is characterized by progressive muscle weakness and atrophy of the shoulder and pelvic girdle musculature, an elevated serum creatine kinase activity and a degeneration/regeneration pattern in muscular biopsy samples. Recently, families with autosomal dominant LGMD due to CAPN3 mutations have been reported.

Genes:
  (LGMDR1/LGMDD4) CAPN3 (calpain 3)

Parent group:
  Limb-girdle muscular dystrophy

Classification:
  Human diseases in ICD-11 classification > 08 Diseases of the nervous system > Diseases of neuromuscular junction or muscle > Primary disorders of muscles > 8C70  Muscular dystrophy

Cross-references:
  ICD-11: 8C70.41
  MeSH: C535895
  OMIM: 253600 618129

References:
  Duguez S et al. Calpain 3: a key regulator of the sarcomere? FEBS J 273:3427-36 (2006) doi:10.1111/j.1742-4658.2006.05351.x
  Gallardo E et al. Limb-girdle muscular dystrophy 2A. Handb Clin Neurol 101:97-110 (2011) doi:10.1016/B978-0-08-045031-5.00006-2
  Martinez-Thompson JM et al. Autosomal dominant calpainopathy due to heterozygous CAPN3 C.643_663del21. Muscle Nerve 57:679-683 (2018) doi:10.1002/mus.25970
